UPK3BL1 (Homo sapiens): relations recorded in Comparative Toxicogenomics Database

UPK3BL1 is affected by ethylparaben [PMID 37690743]; temozolomide [PMID 31758290].